Organism: Pseudomonas aeruginosa PAO1
Location: Outer Membrane
General function: transport

Protein: Pyrophosphate-specific outer membrane porin OprO precursor porin O (oprO, PA3280)